Analysis of FGF signaling processes in ERK1MO and ERK2MO gene expression profiles
ERK1 and ERK2 MAPK are key regulators of distinct gene sets in zebrafish embryogenesis. SF Gabby Krens, et al. BMC Genomics. 2008;9:196-196. PMC2390552, F7

Analysis of FGF signaling processes in ERK1MO and ERK2MO gene expression profiles. The FGF signaling pathways has been overlaid with gene-expression colour criterion and ratios of gene-expression from the program GenMAPP: yellow = up-regulated by ERK1MO (ratio > 1), blue = down-regulated by ERK1MO (ratio <1), red = up-regulated by ERK2MO (ratio > 1), green = down-regulated by ERK2MO (ratio <1), gray = gene is not present on the Agilent zebrafish 22k microarrays or in the GenMAPP database, white = not significantly changed. The genes that were affected in their expression in both ERK1 and ERK2 morphants show multicolored gene-boxes with the expression ratios for both conditions depicted on the right of the gene; the ration for ERK1 knockdown at the top and ERK2 knockdown below. At the right side of the figure a list of responsive target-genes is listed for the FGF signaling pathway. The bottom right of the figure shows a small representation of the predicted FGF signaling activity (dark gray) in the wild type embryos, based on the potential range of signals and the expression patterns and range of antagonists adopted from Schier and Talbot (2005), late blastula stage, lateral view, dorsal to right and animal pole to top.

Text mining of the figure suggests these Homo sapiens genes: FRS2, GRB2, SOST, SHCBP1, NRAS, SOX17, ARAF, SP3, NODAL, SP9, MAPKAPK2, BAD, ELK1, CREB1
